Organism: Homo sapiens
Assembly: Heterotetramer

Components:
IGLC7 (Immunoglobulin lambda constant 7, UniProt A0M8Q6), 2 copies
IGHG1 (Immunoglobulin heavy constant gamma 1, UniProt P01857), 2 copies

Reactome: R-HSA-182629
Evidence: biological system reconstruction evidence based on inference from background scientific knowledge used in manual assertion (ECO:0005547)
References: PMID 20176268

Complex: IgG1 - Ig lambda 7 immunoglobulin complex, constant regions
Complex Portal accession: CPX-6935
Also called: IgG antibody complex

Membrane-bound or secreted glycoprotein produced by B lymphocytes. In the recognition phase of humoral immunity, the membrane-bound immunoglobulins serve as receptors which, upon binding of a specific antigen, trigger the clonal expansion and differentiation of B lymphocytes into immunoglobulin-secreting plasma cells. Secreted immunoglobulins (also known as antibodies) mediate the effector phase of humoral immunity, which results in the elimination of bound antigens. IgG occurs predominantly in secreted form and is responsible for longlasting humoral immunity.

Properties: Immunoglobulins consist of two heavy (H) and two light (L) chain subunits. All subunits both contain extracellular constant and variable domains; the variable domains are omitted from this entry as they are unique to each B cell. The antigen binding site is formed by three regions of sequence variability (the complementarity determining regions, or CDRs) of one heavy chain pairing with the three CDRs of its associated light chain. The variable domains are assembled by a process called V-(D)-J rearrangement and can then be subjected to somatic hypermutations which, after exposure to antigen and selection, allow affinity maturation for a particular antigen. Thus, each immunoglobulin has two antigen binding sites with remarkable affinity for a specific antigen.

Gene Ontology: plasma membrane (GO:0005886); adaptive immune response (GO:0002250); antigen binding (GO:0003823); immunoglobulin receptor binding (GO:0034987); IgG immunoglobulin complex (GO:0071735); B cell receptor signaling pathway (GO:0050853); extracellular space (GO:0005615)